Curated chemical-gene interactions, Comparative Toxicogenomics Database
Organism: organism not stated

The compound results in decreased activity of protein:
- HTR3A (PMID 10648343)

Effects on cell and tissue processes:
- the compound results in increased histamine secretion mediated by immunoglobulin (PMID 1725687)

Compound: Atracurium (MeSH D001279)
